SGCG
Organism: Homo sapiens
Protein name: Gamma-sarcoglycan

Ligands in cell-cell communication lists:
1. CNTN1 (Contactin-1): listed by Cellinker (via LIANA), NicheNet v2
2. PTGFRN (Prostaglandin F2 receptor negative regulator): listed by Cellinker (via LIANA), NicheNet v2